Organism: Streptococcus pyogenes serotype M12 (strain MGAS9429)

Sub-pathway: D-ribose 5-phosphate from D-ribulose 5-phosphate (non-oxidative stage)
Step 1 of 1: Ribose-5-phosphate isomerase A, gene rpiA (MGAS9429_Spy0751), UniProt Q1JM73, EC 5.3.1.6
  aldehydo-D-ribose 5-phosphate = D-ribulose 5-phosphate [RHEA:14657]
  Function: Catalyzes the reversible conversion of ribose-5-phosphate to ribulose 5-phosphate.
  Evidence for the pathway: by sequence model

Sub-pathway: D-glyceraldehyde 3-phosphate and beta-D-fructose 6-phosphate from D-ribose 5-phosphate and D-xylulose 5-phosphate (non-oxidative stage)
Step 2 of 3: Transaldolase, gene tal (MGAS9429_Spy1374), UniProt Q1JKK8, EC 2.2.1.2
  D-sedoheptulose 7-phosphate + D-glyceraldehyde 3-phosphate = D-erythrose 4-phosphate + beta-D-fructose 6-phosphate [RHEA:17053]
  Location: Cytoplasm
  Evidence for the pathway: by sequence model

Pathway: pentose phosphate pathway (carbohydrate degradation) in Streptococcus pyogenes serotype M12 (strain MGAS9429).
